A glycan

Properties
- Mass: 1974.8
- Composition: (Gal)2 (GlcNAc)4 (Man)3 (Neu5Ac4Ac)1

The glycan described above: (Gal)2 (GlcNAc)4 (Man)3 (Neu5Ac4Ac)1
KEGG glycan G02190

Cross-references
- CCSD
- GlyTouCan: G82528MC
- JCGGDB: JCGG-STR009265
